# Cbx5 (chromobox 5)

Organism: Mus musculus
Source: PhosphoSitePlus regulatory sites

Modified sites with a known effect (4):
- S11 phosphorylation: KTKRTADsSSSEDEE | function: molecular association, regulation | protein binding: H3 (induced) | other binding: DNA (induced) | note: important for chromosomal stability | PMID 21245376
- S12 phosphorylation: TKRTADSsSSEDEEE | function: molecular association, regulation | protein binding: H3 (induced) | other binding: DNA (induced) | note: important for chromosomal stability | PMID 21245376
- S13 phosphorylation: KRTADSSsSEDEEEY | function: molecular association, regulation | protein binding: H3 (induced) | other binding: DNA (induced) | note: important for chromosomal stability | PMID 21245376
- S14 phosphorylation: RTADSSSsEDEEEYV | function: molecular association, regulation | protein binding: H3 (induced) | other binding: DNA (induced) | note: important for chromosomal stability | PMID 21245376

Protein type: Transcription, coactivator/corepressor
UniProt: Q61686
